Reaction: 1-[(8Z,11Z,14Z,17Z)-icosatetraenoyl]-sn-glycero-3-phosphocholine + R total 2 position = phosphatidylcholine(1+) + H2O
Not balanced or not checked.
Compounds:
- 1-[(8Z,11Z,14Z,17Z)-icosatetraenoyl]-sn-glycero-3-phosphocholine (MNXM60759; chebi:86259), C28H50NO7P, charge 0, SMILES CC/C=C\C/C=C\C/C=C\C/C=C\CCCCCCC(=O)OC[C@@H](O)COP(=O)([O-])OCC[N+](C)(C)C
- R total 2 position (MNXM739609; biggM:Rtotal2), CO2*, charge -1, SMILES [*]C(=O)[O-]
- phosphatidylcholine(1+) (MNXM726687; chebi:49183), C10H19NO8P*2, charge 1, SMILES [*]C(=O)OCC(COP(=O)(O)OCC[N+](C)(C)C)OC([*])=O
- H2O (WATER; mnx:WATER), H2O, charge 0, SMILES [H]O[H]

The same reaction in each source database:
- BiGG: H+ + R total 2 position + 1-Eicosatetraenoylglycerophosphocholine (Delta 8, 11, 14, 17), Sn1-Lpc (20:4) = H2O H2O + Phosphatidylcholine (homo sapiens)

Names: Formation of 1-Eicosatetraenoylglycerophosphocholine (Delta 8, 11, 14, 17), Sn1-Lpc (20:4) by Phospholipase A2

Source identifiers: BiGG PCHOLN204_HSPLA2
MetaNetX MNXR160407
